polysaccharide biosynthesis protein PslL
KEGG ortholog K21005
Symbol: pslL

Pathways:
* Biofilm formation - Pseudomonas aeruginosa (map02025)

Genes in model organisms:
* Pseudomonas aeruginosa PAO1: pslL

Cross-references:
* COG: COG3594

References:
* Jackson KD et al. Identification of psl, a locus encoding a potential exopolysaccharide that is essential for Pseudomonas aeruginosa PAO1 biofilm formation. J Bacteriol 186:4466-75 (2004) PMID:15231778
